MNXR195613: 2-Amino-4-hydroxy-6-(erythro-1,2,3-trihydroxypropyl) dihydropteridine triphosphate hydrolase

Reaction: 7,8-Dihydroneopterin 3'-triphosphate + 3 H(+) + H2O = 2,5-Diamino-6-(5'-triphosphoryl-3',4'-trihydroxy-2'-oxopentyl)-amino-4-oxopyrimidine
Mass and charge balanced.
Compounds:
- 7,8-Dihydroneopterin 3'-triphosphate (MNXM1369356; seedM:cpd02978), C9H13N5O13P3, charge -3, SMILES NC1=NC(=O)C2=C(NCC(C(=O)[C@H](O)COP(=O)([O-])OP(=O)([O-])OP(=O)([O-])O)N2)N1
- H(+) (MNXM1; mnx:PROTON), H, charge 1, SMILES [H+]
- H2O (WATER; mnx:WATER), H2O, charge 0, SMILES [H]O[H]
- 2,5-Diamino-6-(5'-triphosphoryl-3',4'-trihydroxy-2'-oxopentyl)-amino-4-oxopyrimidine (MNXM4269; keggC:C06148), C9H18N5O14P3, charge 0, SMILES NC1=NC(NCC(=O)C(O)C(O)COP(=O)(O)OP(=O)(O)OP(=O)(O)O)=C(N)C(=O)N1
EC numbers: 3.5.4.16 (GTP cyclohydrolase I)

The same reaction in each source database:
- ModelSEED rxn03174 (2-Amino-4-hydroxy-6-(erythro-1,2,3-trihydroxypropyl) dihydropteridine triphosphate hydrolase; 2-Amino-4-hydroxy-6-(erythro-1,2,3-trihydroxypropyl); 2-amino-4-hydroxy-6-(erythro-1,2,3-trihydroxypropyl) dihydropteridine triphosphate hydrolase; R04639; dihydropteridine triphosphate 7,8-8,9-dihydrolase): H2O + 7,8-Dihydroneopterin 3'-triphosphate = 2,5-Diamino-6-(5'-triphosphoryl-3',4'-trihydroxy-2'-oxopentyl)- amino-4-oxopyrimidine
